Organism: Homo sapiens

Regulation collected from pathway and interaction resources:
GALP (Galanin-like peptide) activates [this gene product] [CellChatDB, CellPhoneDB, CellTalkDB, Fantom5, Guide2Pharma, HPMR, Ramilowski2015, Wang, connectomeDB2020, iTALK, scConnect; PMID 983212115944009, 23233848, 9832121, 15944009, 159]
GAL (Galanin peptides) activates [this gene product] [CellChatDB, CellPhoneDB, CellTalkDB, Fantom5, Guide2Pharma, HPMR, Ramilowski2015, STRING, Wang, connectomeDB2020, iTALK, scConnect; PMID 9722565, 9832121, 9880084]
SPX (Spexin) activates [this gene product] [Guide2Pharma, ICELLNET, SIGNOR, connectomeDB2020; PMID 24517231, 30305242]

Intercellular roles and location: cell surface, extracellular, plasma membrane, plasma membrane transmembrane, receptor, transmembrane

Target: GALR3
Identifier: O60755
Protein name: Galanin receptor type 3